Pathway figure: Role of VGSCs and VGCCs in the primary afferent pain signaling pathway
Paper: Comparative Pre-Emptive Analgesic Efficacy Study of Novel Antiepileptic Agents Lamotrigine and Topiramate in Patients Undergoing Major Surgeries at a Tertiary Care Hospital: A Randomized Double Blind Clinical Trial. Ankush Gupta, et al. Ann Neurosci. 2016 Sep;23(3):162-170. PMC5043339, F3
